a CoxF protein (cpd48682) in ModelSEED biochemistry

MetaCyc CoxF

Formed in:
- L-Cysteine-Desulfurases + cytidylyl molybdenum cofactor (sulfo-dioxo) + CoxE-[CoxF-Cu+] <=> cytidylyl copper-molybdenum cofactor + a CoxE protein + a CoxF protein (rxn58138)
Consumed in:
- H2O + CuII-phytate + a CoxF protein <=> Phosphate + D-myo-inositol-pentakisphosphates + [CoxF]-bound-Cu2+ (rxn57856)